# RSPO3
Type: protein
Organism: Homo sapiens
Identifier: Q9BXY4
Protein name: R-spondin-3

Targets:
RSPO3 up-regulates LGR5 by binding. PMID 21693646
RSPO3 up-regulates SDC4 by binding. PMID 21397842